EC 3.2.2.12: inosinate nucleosidase (BRENDA)
Reaction: IMP + H2O = D-ribose 5-phosphate + hypoxanthine
Class: Hydrolases > Glycosylases > Hydrolysing N-glycosyl compounds
Synonyms: nucleosidase, inosinate

Protein:
- Aspergillus oryzae [Kuninaka 1957]

Natural substrates and products:
- 5'-inosinate + H2O -> hypoxanthine + D-ribose 5-phosphate; Aspergillus oryzae [Kuninaka 1957]

References:
[Kuninaka 1957] Kuninaka, A. A 5'-inosinic acid-N-ribosidase in Aspergillus (1957), Koso Kagaku Shinpojiumu, 12, 65.